OMEGA-ALDEHYDE-FATTY-ACID (cpd27707) in ModelSEED biochemistry

formula C2H2O3R, charge 0; SMILES O=C*C(=O)O

Synonyms: an omega-oxo fatty acid; omega-keto fatty acid anion

MetaCyc OMEGA-ALDEHYDE-FATTY-ACID; ChEBI 76309

Formed in:
- O2 + OMEGA-HYDROXY-FATTY-ACID <=> H2O2 + OMEGA-ALDEHYDE-FATTY-ACID (rxn23938)
- NAD + OMEGA-HYDROXY-FATTY-ACID <=> NADH + H+ + OMEGA-ALDEHYDE-FATTY-ACID (rxn50929)
- O2 + OMEGA-HYDROXY-FATTY-ACID + reduced [NADPH--hemoprotein reductase] <=> 2 H2O + H+ + OMEGA-ALDEHYDE-FATTY-ACID + oxidized [NADPH--hemoprotein reductase] (rxn51115)
Consumed in:
- H2O + NAD + OMEGA-ALDEHYDE-FATTY-ACID <=> NADH + dicarboxylate (rxn23950)
- H2O + NAD + OMEGA-ALDEHYDE-FATTY-ACID <=> NADH + 2 H+ + Alpha-omega-dicarboxylates (rxn44522)
- O2 + OMEGA-ALDEHYDE-FATTY-ACID + reduced [NADPH--hemoprotein reductase] <=> H2O + 2 H+ + Alpha-omega-dicarboxylates + oxidized [NADPH--hemoprotein reductase] (rxn51116)